Signaling in Macrophage Activation (SBML model, repository sybila/biodivine-boolean-models) (part 1 of 4)

Publication: PMID 18433497

BACKGROUND: The complex yet flexible cellular response to pathogens is orchestrated by the interaction of multiple signalling and metabolic pathways. The molecular regulation of this response has been studied in great detail but comprehensive and unambiguous diagrams describing these events are generally unavailable. Four key signalling cascades triggered early-on in the innate immune response are the toll-like receptor, interferon, NF-kappaB and apoptotic pathways, which co-operate to defend cells against a given pathogen. However, these pathways are commonly viewed as separate entities rather than an integrated network of molecular interactions. RESULTS: Here we describe the construction of a logically represented pathway diagram which attempts to integrate these four pathways central to innate immunity using a modified version of the Edinburgh Pathway Notation. The pathway map is available in a number of electronic formats and editing is supported by yEd graph editor software. CONCLUSION: The map presents a powerful visual aid for interpreting the available pathway interaction knowledge and underscores the valuable contribution well constructed pathway diagrams make to communicating large amounts of molecular interaction data. Furthermore, we discuss issues with the limitations and scalability of pathways presented in this fashion, explore options for automated layout of large pathway networks and demonstrate how such maps can aid the interpretation of functional studies.

Compartments: extracellular; cytosol

Species
- FASLG [extracellular]: symbol S_3; fixed. Fas ligand (TNF superfamily, member 6) UniProt Accession ID: P48023
- CASP6_Activator [extracellular]: symbol S_55; fixed
- IFNA [extracellular]: symbol S_60; fixed. Uniprot ID: P01562 Uniprot ID: P01563 Uniprot ID: P32881 Uniprot ID:&
- CD40LG [extracellular]: symbol S_75; fixed
- IRF2_Activator [extracellular]: symbol S_76; fixed
- RELA_NFKB1_Activator [extracellular]: symbol S_113; fixed
- Virus [extracellular]: symbol S_120; fixed
- Bacteria [extracellular]: symbol S_121; fixed
- IFNG [extracellular]: symbol S_138; fixed. Interferon, gamma [Homo sapiens(human)] UniProt Accession ID: P01579 Gene
- TNF [extracellular]: symbol S_145; fixed. tumor necrosis factor (TNF superfamily, member 2) UniProt Accession ID: P01375
- TNFSF10 [extracellular]: symbol S_165; fixed
- TNFSF13B [extracellular]: symbol S_194; fixed
- IFNB1 [extracellular]: symbol S_198; fixed. Uniprot ID: P01574
- CASP3_Activator [extracellular]: symbol S_255; fixed
- CASP7_Activator [extracellular]: symbol S_262; fixed
- ILIB [extracellular]: symbol S_265; fixed
- IRF1_IRF1_Activator [extracellular]: symbol S_273; fixed
- External_Activator [extracellular]: symbol S_305; fixed
- Mitochondrial_Activator [extracellular]: symbol S_315; fixed
- TLR9_TLR9 [cytosol]: symbol S_1; initial 0; levels 0-1
- NOS2Agene [cytosol]: symbol S_2; initial 0; levels 0-1. Uniport ID: P35228
- IFNGR1 [cytosol]: symbol S_4; initial 0; levels 0-1. Interferon gamma receptor 1 [Homo sapiens
- LMNA [cytosol]: symbol S_5; initial 0; levels 0-1. Uniprot ID: P02545
- MAP3K7IP1 [cytosol]: symbol S_6; initial 0; levels 0-1. Uniprot ID: Q15750
- NFKBIA_RELAp65_NFKB1p50 [cytosol]: symbol S_7; initial 0; levels 0-1. Uniprot ID: P25963 Uniprot ID: Q04206 Uniprot ID: P19838
- CASP6nucleus [cytosol]: symbol S_8; initial 0; levels 0-1
- CASP2 [cytosol]: symbol S_9; initial 0; levels 0-1. Uniprot ID: P42575
- IRF3_IRF3nucleus [cytosol]: symbol S_10; initial 0; levels 0-1. Uniprot ID: Q14653
- NFKB2p100 [cytosol]: symbol S_11; initial 0; levels 0-1. Uniprot ID: Q00653
- TLR3_TICAM1_TICAM2 [cytosol]: symbol S_12; initial 0; levels 0-1. Uniprot ID: O15455 Uniprot ID: Q8IUC6 Uniprot ID: Q86XR7
- STAT1_STAT2 [cytosol]: symbol S_13; initial 0; levels 0-1. Uniprot ID: P42224 Uniprot ID: P52630
- TLR2_TLR6 [cytosol]: symbol S_14; initial 0; levels 0-1. Uniprot ID: O60603 Uniprot ID: Q9Y2C9
- TLR3_TICAM1_TICAM2_TBK1 [cytosol]: symbol S_15; initial 0; levels 0-1. Uniprot ID: O15455 Uniprot ID: Q8IUC6 Uniprot ID: Q86XR7 Uniprot ID: Q9UHD2
- TNFSF10_TNFRSF10A [cytosol]: symbol S_16; initial 0; levels 0-1
- TBK1 [cytosol]: symbol S_17; initial 0; levels 0-1. Uniprot ID: Q9UHD2
- IRF7_IRF7nucleus [cytosol]: symbol S_18; initial 0; levels 0-1
- CD40_CD40LG [cytosol]: symbol S_19; initial 0; levels 0-1. Uniprot ID: P25942 Uniprot ID: P29965
- dsRNA [cytosol]: symbol S_20; initial 0; levels 0-1
- IFNA_IFNA [cytosol]: symbol S_21; initial 0; levels 0-1
- STAT1_STAT1cytoplasm [cytosol]: symbol S_22; initial 0; levels 0-1
- IFNAR1 [cytosol]: symbol S_23; initial 0; levels 0-1. Uniprot ID: P17181
- DAXX [cytosol]: symbol S_24; initial 0; levels 0-1. Uniprot ID: Q9UER7
- TAP1gene [cytosol]: symbol S_25; initial 0; levels 0-1. Uniprot ID: Q03518
- APAF1 [cytosol]: symbol S_26; initial 0; levels 0-1. Apoptotic peptidase activating factor 1 [Homo sapiens(human)] Uniprot ID: O14727
- TOLLIP [cytosol]: symbol S_27; initial 0; levels 0-1. Toll interacting protein [Homo sapiens(human)] Uniprot ID: Q9H0E2 Gene Name:&n
- IFR5gene [cytosol]: symbol S_28; initial 0; levels 0-1
- CREBBP [cytosol]: symbol S_29; initial 0; levels 0-1. Uniprot ID: Q92793
- BAD [cytosol]: symbol S_30; initial 0; levels 0-1. Bcl2 antagonist of cell death Uniprot ID: Q92934 Gene Name: BAD Gene ID: 572
- TNF_BAG4_TNFRSF1A [cytosol]: symbol S_31; initial 0; levels 0-1
- MAP3K7IP1_MAP3K7IP2_MAP3K7 [cytosol]: symbol S_32; initial 0; levels 0-1. Uniprot ID: Q15750 Uniprot ID: Q9NYJ8 Uniprot ID: O43318
- IKBKB [cytosol]: symbol S_33; initial 0; levels 0-1. Uniprot ID: O14920
- TRAF2cytoplasm [cytosol]: symbol S_34; initial 0; levels 0-1. Uniport ID: Q12933
- FAF1 [cytosol]: symbol S_35; initial 0; levels 0-1. Uniprot ID: Q9UNN5
- TLR7_TLR7 [cytosol]: symbol S_36; initial 0; levels 0-1. Uniprot ID: Q9NYK1
- TNF_TNFRSF1A [cytosol]: symbol S_37; initial 0; levels 0-1
- TICAM1 [cytosol]: symbol S_38; initial 0; levels 0-1. Uniprot ID: Q8IUC6
- IRF5_IRF5nucleus [cytosol]: symbol S_39; initial 0; levels 0-1. Uniprot ID: Q13568
- TLR7_MYD88_IRAK1_IRAK4_TRAF6 [cytosol]: symbol S_40; initial 0; levels 0-1. Uniprot ID: Q9NYK1 Uniprot ID: Q99836 Uniprot ID: P51617 Uniprot ID: Q9NWZ3 Uniprot ID: Q9Y4K3
- CHUK_CHUK [cytosol]: symbol S_41; initial 0; levels 0-1
- CFLAR [cytosol]: symbol S_42; initial 0; levels 0-1. Uniprot iD: O15519
- TNF_TNFRSF1A_FADD_TRADD_TRAF2_RIPK1 [cytosol]: symbol S_43; initial 0; levels 0-1
- IKBKE_TBK1 [cytosol]: symbol S_44; initial 0; levels 0-1. Uniprot ID: Q14164 Uniprot ID: Q9UHD2
- CASP8 [cytosol]: symbol S_45; initial 0; levels 0-1. Caspase 8, apoptosis-related cysteine peptidase [Homo sapiens
- IFNB1_IFNB1 [cytosol]: symbol S_46; initial 0; levels 0-1. Uniprot ID: P01574
- TNFSF10_TNFRSF10A_FADD [cytosol]: symbol S_47; initial 0; levels 0-1
- CASP3gene [cytosol]: symbol S_48; initial 0; levels 0-1
- PKC [cytosol]: symbol S_49; initial 0; levels 0-1. The protein kinase c family consists of 15 isozymes in humans [49]. Protein Kinase C alpha Uniprot ID: P17252 Gene Name: PRKCA Gene ID:5578
- BCL2A1gene [cytosol]: symbol S_50; initial 0; levels 0-1. Uniprot ID: Q16548
- TLR1_TLR2_TIRAP_MYD88_IRAK2_IRAK1_IRAK4_TRAF6 [cytosol]: symbol S_51; initial 0; levels 0-1
- TRAF5 [cytosol]: symbol S_52; initial 0; levels 0-1. Uniprot ID: O00463
- FASLG_FAS_FADD_FAF1_DAXX_CFLAR [cytosol]: symbol S_53; initial 0; levels 0-1. Uniprot ID: P48023 Uniprot ID: P25445 Uniprot ID: Q13158 Uniprot ID: Q9UNN5 Uniprot ID: Q9UER7 Uniprot ID: O15519
- IRF3_IRF7nucleus [cytosol]: symbol S_54; initial 0; levels 0-1. Uniprot ID: Q14653 Uniprot ID: Q92985
- SOCS3 [cytosol]: symbol S_56; initial 0; levels 0-1. Suppressor of cytokine signaling 3 Uniprot ID: O14543 Gene Name: SOCS3
- JAK2 [cytosol]: symbol S_57; initial 0; levels 0-1. Uniport ID: O60674
- BAG4_TNFRSF1A [cytosol]: symbol S_58; initial 0; levels 0-1. Uniprot ID: O95429 Uniprot ID: P19438
- ProCASP6 [cytosol]: symbol S_59; initial 0; levels 0-1
- ProCASP8 [cytosol]: symbol S_61; initial 0; levels 0-1
- IL1Bgene [cytosol]: symbol S_62; initial 0; levels 0-1. Uniprot ID: P01584
- SOD2gene [cytosol]: symbol S_63; initial 0; levels 0-1. Uniport ID: P04179
- IRF7 [cytosol]: symbol S_64; initial 0; levels 0-1. Uniprot ID: Q92985
- IFIT1gene [cytosol]: symbol S_65; initial 0; levels 0-1. Uniprot ID: P09914
- IRF1_IRF1nucleus [cytosol]: symbol S_66; initial 0; levels 0-1. Uniprot ID: P10914
- TLR5_TLR5 [cytosol]: symbol S_67; initial 0; levels 0-1. Uniprot ID: O60602
- STAT2 [cytosol]: symbol S_68; initial 0; levels 0-1. Uniport ID: P52630
- IRAK4 [cytosol]: symbol S_69; initial 0; levels 0-1. Interleukin-1 receptor-associated kinase 4 [Homo sapiens (human)] Uniprot ID: Q9NWZ3
- BAK1 [cytosol]: symbol S_70; initial 0; levels 0-1. Uniprot ID: Q16611
- IRF1gene [cytosol]: symbol S_71; initial 0; levels 0-1. Uniprot ID: P10914
- JAK1 [cytosol]: symbol S_72; initial 0; levels 0-1. Janus kinase 1
- PARP [cytosol]: symbol S_73; initial 0; levels 0-1. Uniprot ID: Q53GL7 Uniprot ID: Q2NL67 Uniprot ID: Q8N3A8 Uniprot ID: P09874 Uniprot ID: Q9UKK3
- ENDOGnucleus [cytosol]: symbol S_74; initial 0; levels 0-1. Uniprot ID: Q14249
- CFLARgene [cytosol]: symbol S_77; initial 0; levels 0-1
- IRF2 [cytosol]: symbol S_78; initial 0; levels 0-1. Uniprot ID: P14316
- ProCASP1 [cytosol]: symbol S_79; initial 0; levels 0-1
- TRAF6 [cytosol]: symbol S_80; initial 0; levels 0-1. TNF receptor-associated factor 6, E3 ubiquitin protein ligase [Homo sapiens (human)] Uniport ID: Q9Y4K3
- IRF9 [cytosol]: symbol S_81; initial 0; levels 0-1. Uniport ID: Q00978
- IFNGR [cytosol]: symbol S_82; initial 0; levels 0-1. interferon gamma receptor 1 [Homo sapiens
- TRADD [cytosol]: symbol S_83; initial 0; levels 0-1. TNFRSF1A-associated via death domain [Homo sapiens (human)]
- DNA [cytosol]: symbol S_84; initial 0; levels 0-1. Deoxyribonucleic acid
- IL15gene [cytosol]: symbol S_85; initial 0; levels 0-1. Uniprot ID: P40933
- CASP3cytoplasm [cytosol]: symbol S_86; initial 0; levels 0-1. Uniprot ID: Q95ND5
- NFKB2p52_RELBnucleus [cytosol]: symbol S_87; initial 0; levels 0-1. Uniprot ID: Q00653 Uniprot ID: Q01201
- Inactive_DNA_Repair [cytosol]: symbol S_88; initial 0; levels 0-1
- IER3gene [cytosol]: symbol S_89; initial 0; levels 0-1. Uniprot ID: P46695
- TLR9_MYD88_TRAF6 [cytosol]: symbol S_90; initial 0; levels 0-1
- Inactivation_of_Protein_Synthesis [cytosol]: symbol S_91; initial 0; levels 0-1
- FADD [cytosol]: symbol S_92; initial 0; levels 0-1. Fas (TNFRSF6)-associated via death domain [Homo sapiens(human)] Uniprot ID: Q13158
- BIRC2 [cytosol]: symbol S_93; initial 0; levels 0-1. Uniprot ID: Q13490
- IL12Bgene [cytosol]: symbol S_94; initial 0; levels 0-1. Uniprot ID: P29460
- BCL2L1gene [cytosol]: symbol S_95; initial 0; levels 0-1. Uniprot ID: Q07817
- MAP3K7IP2 [cytosol]: symbol S_96; initial 0; levels 0-1. Uniprot ID: Q9NYJ8
- BCL2A1 [cytosol]: symbol S_97; initial 0; levels 0-1. Uniprot ID: Q16548
- TLR1_TLR2_TIRAP_MYD88_IRAK2_IRAK1_IRAK4 [cytosol]: symbol S_98; initial 0; levels 0-1
- Cell_Shrinkage [cytosol]: symbol S_99; initial 0; levels 0-1
- TLR5 [cytosol]: symbol S_100; initial 0; levels 0-1. Uniport ID: O60602
- cGAS2 [cytosol]: symbol S_101; initial 0; levels 0-1
- IKBKG_CHUK_IKBKB [cytosol]: symbol S_102; initial 0; levels 0-1
- IFNGR2 [cytosol]: symbol S_103; initial 0; levels 0-1
- PTP [cytosol]: symbol S_104; initial 0; levels 0-1. Uniprot ID: P03269
- FAS [cytosol]: symbol S_105; initial 0; levels 0-1. Fas (TNF receptor superfamily, member 6) Uniprot ID: P25445
- APAF1gene [cytosol]: symbol S_106; initial 0; levels 0-1
- TNF_TNFRSF1B [cytosol]: symbol S_107; initial 0; levels 0-1
- TLR7_MYD88_IRAK1_IRAK4 [cytosol]: symbol S_108; initial 0; levels 0-1. Uniprot ID: Q9NYK1 Uniprot ID: Q99836 Uniprot ID: P51617 Uniprot ID: Q9NWZ3
- NFKB2p52_RELBcytoplasm [cytosol]: symbol S_109; initial 0; levels 0-1. Uniprot ID: Q00653 Uniprot ID: Q01201
- Triacyl_Lipopeptides [cytosol]: symbol S_110; initial 0; levels 0-1
- ProCASP4 [cytosol]: symbol S_111; initial 0; levels 0-1
- MAP3K14 [cytosol]: symbol S_112; initial 0; levels 0-1. Uniprot ID: Q99558
- BCL2L1_BAD [cytosol]: symbol S_114; initial 0; levels 0-1. Uniprot ID: Q07817 Uniprot ID: Q92934
- TNFSF10_TNFSF10B_FADD [cytosol]: symbol S_115; initial 0; levels 0-1
- BBC3gene [cytosol]: symbol S_116; initial 0; levels 0-1. Uniprot ID: Q9BXH1
- RELAp65_NFBK1p50nucleus [cytosol]: symbol S_117; initial 0; levels 0-1
- TNFSF13B_TNFRSF17_TRAF5 [cytosol]: symbol S_118; initial 0; levels 0-1. Uniprot ID: Q9Y275 Uniprot ID: Q02223 Uniprot ID: O00463
- ssRNA [cytosol]: symbol S_119; initial 0; levels 0-1
- ATF2 [cytosol]: symbol S_122; initial 0; levels 0-1. Activating transcription factor 2 [Homo sapiens(human)]